Caspase Inhibitors
Mus musculus, Comparative Toxicogenomics Database, MeSH D061945

Effects on cell and tissue processes:
- Caspase Inhibitors inhibits the reaction [alpha-naphthoflavone results in decreased cell growth], in Hippocampus, Neurons, Cell Line (PMID 30508555)
